Organism: Homo sapiens
Category: Drug Action

## Compounds and other labels in the diagram
Acarbose

Pathway: Acarbose Drug Metabolism Action Pathway (SMP0142744, PW144412)